RHEA:49888: dihydrophenazinedicarboxylate synthase

Enzyme classification: EC 1.10.3.16, dihydrophenazinedicarboxylate synthase
Equation: (1R,6R)-1,4,5,5a,6,9-hexahydrophenazine-1,6-dicarboxylate + O2 = (1R,10aS)-1,4,10,10a-tetrahydrophenazine-1,6-dicarboxylate + H2O2
Left side:
- (1R,6R)-1,4,5,5a,6,9-hexahydrophenazine-1,6-dicarboxylate [(1R,5aS,6R)-1,4,5,5a,6,9-hexahydrophenazine-1,6-dicarboxylate]: CHEBI:131971; formula C14H12N2O4, charge -2; SMILES O=C([O-])[C@@H]1C=CCC2=C1N=C1CC=C[C@@H](C(=O)[O-])[C@@H]1N2
- O2 [dioxygen]: CHEBI:15379; formula O2, charge 0; SMILES O=O
Right side:
- (1R,10aS)-1,4,10,10a-tetrahydrophenazine-1,6-dicarboxylate: CHEBI:131973; formula C14H10N2O4, charge -2; SMILES O=C([O-])c1cccc2c1N=C1CC=C[C@@H](C(=O)[O-])[C@@H]1N2
- H2O2 [hydrogen peroxide]: CHEBI:16240; formula H2O2, charge 0; SMILES OO
Reaction SMILES (left to right): [H][C@@]12NC3=C(/N=C\1CC=C[C@H]2C(=O)[O-])[C@H](C(=O)[O-])C=CC3.O=O>>[H][C@@]12NC3=C(/N=C\1CC=C[C@H]2C(=O)[O-])C(C(=O)[O-])=CC=C3.[H]OO[H]
Status: approved, chemically balanced.
Cross-references: MetaCyc RXN-12021; KEGG R11489

Enzymes curated in Swiss-Prot (3 proteins, 3 organisms):
- Burkholderia lata (strain ATCC 17760 / DSM 23089 / LMG 22485 / NCIMB 9086 / R18194 / 383): phzG, Dihydrophenazinedicarboxylate synthase (Q396C5; physiological direction left-to-right; experimental; PMID:23897464)
- Pseudomonas fluorescens: phzG, Dihydrophenazinedicarboxylate synthase (Q51793; physiological direction left-to-right; experimental; PMID:23897464)
- Pseudomonas chlororaphis (Pseudomonas aureofaciens): phzD, Dihydrophenazinedicarboxylate synthase (Q51521; physiological direction left-to-right; by similarity)

Literature: PMID:23897464
